SynGO synapse annotation of sky
Organism: Drosophila melanogaster
Type: Gene Ontology causal activity model
Rationale: Figure 6. The authors find that neurotransmitter release and the readily releasable pool are increased in TBC1D24 / Skywalker mutants in drosophila. To show that TBC1D24 / Skywalker mutations affect neurotransmitter release, authors recorded excitatory junctional potentials (EJPs) elicited at 1 Hz. EJP amplitudes are increased in mutants when compared to controls over a range of Ca2+ concentrations (0.3-1 mM), but saturate above 2 mM Ca2+ (Figures 6A and 6B). Authors also find that this increased neurotransmission in sky mutants does not result in quicker synaptic depression during trains of repetitive stimulation (Figure S5). Hence, sky mutations result in increased transmitter release but harbour a normal calcium dependence of release. In addition, activity-driven Ca2+ increases are also confirmed to not be altered in Skywalker mutants using calcium imaging with the optical sensor G-CaMP1.6. To estimate junctional quantal content authors measured EJCs in voltage clamp. In Skywalker mutants, EJCs recorded in 0.5 mM Ca2+ are increased and this is rescued in larvae expressing wild-type Skywalker (Figures 6C and 6D). Consequently, the authors conclude the quantal content (EJC/mEJC) to be nearly doubled in sky mutants compared controls (Figure 6E). 18/01/2021 Dnyanada: The paper establishes that Sky (TBC1D24) is a GTPase activating protein specific for Rab35 (Figure 5). Expression of a dominant-negative version of Rab35 in sky mutants restores FM1-43 to a wildtype like distribution, indicating that Skywalker functions to regulate Rab35-mediated trafficking. Furthermore, ubiquitinated proteins (an artificial chimeric version of synaptobrevin) is more efficiently shuttled for degradation in sky mutants relative to WT (Figure 7). The effect of sky on the synaptic vesicle cycle (as described in the annotation; Figure 6) can be attributed to its ability to regulate endosomal processing of synaptic vesicle proteins. Based on this, the ontology term "synaptic vesicle endosomal processing" was used for this annotation. As the effect on SV endosomal processing in sky mutants is not drastically altered, the "regulation" box was ticked.. Experimental description: "Larvae were grown on grape juice plates with fresh yeast paste", "All fly stocks were kept on standard corn meal and molasses medium at room temperature", "In this work, we present evidence that (...) Skywalker (Sky) facilitates endosomal trafficking of synaptic vesicles at Drosophila neuromuscular junction boutons"
Gene products: sky

Annotated activities:
1. activity of sky [PMID 21458671]
   part of: synaptic vesicle endosomal processing (occurs in neuromuscular junction) [PMID 21458671]